Pathway figure: Complement in nonalcoholic fatty liver disease
Paper: The role of complement in nonalcoholic fatty liver disease. Zhenya Guo, et al. Front Immunol. 2022;13:1017467. PMC9562907, F1
Candidate Homo sapiens genes, from OCR of the figure and alias matching: C1S, C1R, C2, C5

Caption: Schematic overview of the complement system activation. Complement system can be commonly activated through three pathways, the classical pathway, the Lectin pathway, and the alternative pathway (AP). Importantly, the AP can be initiated spontaneously by the “C3 tick-over”, which keeps AP idling and has the ability of fast-response through an amplification loop. These three pathways converge at C3 and produce C3 convertase and C5 convertase, which cleave C3 and C5, thereby generating C3a and C5a, important potent pro-inflammatory molecules. The activation of C5 eventually activates the downstream C6, C7, C8 and C9 to form the MAC. MBL, mannose-binding lectin; MASP, mannose-binding lectin-associated serine protease; MAC, membrane attack complex; ASP, acylation stimulating protein; B, factor B; D, factor D; H, factor H; P, properdin.
